prevent-host-death protein A PhdA (phdA, PA0691)

Organism: Pseudomonas aeruginosa PAO1
Location: Unknown
General function: single-species biofilm formation, cell death
Specific function: toxin-antitoxin pair type II binding